MNXR121204: N-terminal methionine N(alpha)-acetyltransferase NatB

Reaction: acetyl-CoA (MNXM1104266) + N-terminal L-methionyl-L-aspartate residue (MNXM163484) = N-terminal N(alpha)-acetyl-L-methionyl-L-aspartate residue (MNXM163500) + CoA (MNXM727276)
Not balanced or not checked.
EC numbers: 2.3.1.254 (N-terminal methionine N(alpha)-acetyltransferase NatB)

The same reaction in each source database:
- MetaCyc RXN-17852: an N-terminal-L-methionyl-L-aspartyl-[protein] + acetyl-CoA => an N-terminal-Nalpha-acetyl-L-methionyl-L-aspartyl-[protein] + coenzyme A + H+
